TNKS2: innate immunity interactions
Curated in InnateDB. Organism: Homo sapiens.

TNKS2 interacts with HIF1AN (physical association). anti tag coimmunoprecipitation, epithelial cell, embryonic kidney cell line, PMID 24145445